Candidate Homo sapiens genes, from OCR of the figure and alias matching: FASLG, CASP1, CASP2, CASP4, CASP5, CASP6, CASP8, CASP9, CASP10, CASP12, CASP14, CASP3, CASP7, BAD, BAX, ITPR1, ITPR3, CREBBP, EIF4E, OPN1LW, PAG1, PCBP4, KAT2B, EP300, TP53, TP63, TP73

Caption: How activation of inflammatory signalling pathways leads to transcription of neuroinflammatory genes.
Paper: What Happens in TBI? A Wide Talk on Animal Models and Future Perspective. Satyabrata Kundu, et al. Curr Neuropharmacol. 2023 Apr 12;21(5). PMC10286592, F2
Pathway figure: How activation of inflammatory signalling pathways leads to transcription of neuroinflammatory genes
